MNXR172802: soluble epoxide hydrolase

Reaction: 2,2-Dimethylstyrene 7,8-oxide (MNXM1100165) + H2O (WATER) = 2-methyl-1-phenylpropane-1,2-diol (MNXM819761)
Not balanced or not checked.
Compounds:
- 2,2-Dimethylstyrene 7,8-oxide (MNXM1100165; sabiorkM:31027)
- H2O (WATER; mnx:WATER), H2O, charge 0, SMILES [H]O[H]
- 2-methyl-1-phenylpropane-1,2-diol (MNXM819761; metacycM:CPD-23586), C10H14O2, charge 0, SMILES CC(C)(O)C(O)C1=CC=CC=C1
EC numbers: 3.3.2.10 (soluble epoxide hydrolase)

The same reaction in each source database:
- SABIO-RK 15013: H2O + 2,2-Dimethylstyrene 7,8-oxide = 2-Methyl-1-phenyl-1,2-propanediol
